NAXD (Homo sapiens): relations recorded in Comparative Toxicogenomics Database

NAXD is affected by 2,2',4,4'-Tetrabromodiphenyl ether [PMID 31675489]; 2,4-dibromophenyl 2,4,6-tribromophenyl ether [PMID 31675489]; Arsenic [PMID 25304211]; N(alpha)-methyl-L-tryptophan [PMID 31054353]; Resveratrol [PMID 23557933]; Zinc deficiency [PMID 18593933]; aflatoxin B1 [PMID 30157460]; bisphenol A [PMID 25047013, 31601247]; copper(II) sulfate [PMID 19549813]; fulvestrant [PMID 31601247]; silicon dioxide [PMID 25351596]; tert-butyl hydroperoxide [PMID 15336504].